Complex: Iqgap1-Cdc42-Ctnnb1-Cdh2 complex
Species: Rattus norvegicus
Database: CORUM
Description: A change in the cadherin-mediated cell adhesion function between Sertoli and germ cells is regulated, at least in part, via the dynamic interactions among IQGAP1 and Cdc42, b-catenin, or N-cadherin.
Functions: cell-cell adherens junction
Cell line: seminferous epithelium of testis
Purification: coimmunoprecipitation
Reference: PMID 15389538

Subunits (4):
- Cdc42 (cell division cycle 42): Cell division control protein 42 homolog
- Cdh2 (cadherin 2): Cadherin-2
- Ctnnb1 (catenin beta 1): Catenin beta-1
- Iqgap1 (IQ motif containing GTPase activating protein 1): IQ motif containing GTPase activating protein 1 (Predicted), isoform CRA_b
